Organism: Homo sapiens

Steps in order:

(1) Interaction of Plectin with Integrin beta 4
PLEC [cytosol] + Integrin alpha6beta4 [plasma membrane] → Integrin alpha 6:beta 4:Plectin complex [plasma membrane]
The actin-binding domain of plectin interacts with the first pair of FNIII repeats and the N-terminal 35 amino acids of the connecting segment of integrin b4 ( Geerts et al., 1999; Niessen et al., 1997; Koster et al., 2004). This interaction is thought to be the initial step in hemidesmosome (HD) assembly and is critical for the mechanical stability of the HD. This interaction is destabilized when HD disassembly is required, for example, to allow cell migration during wound healing. The Integrin a6b4 also associates extracellularly with laminin-332 (See Koster et al., 2003).
Where:
  Integrin alpha6beta4 = complex of ITGA6(24-1130), ITGB4
  Integrin alpha 6:beta 4:Plectin complex = complex of PLEC, Integrin alpha6beta4
Evidence (PubMed): 9264458, 14668477, 19242489, 10525545
Leads to: step 2

(2) BP180 interacts intracellularly with plectin and integrin beta4
Integrin alpha 6:beta 4:Plectin complex + COL17A1(1-1497) → Integrin alpha6:beta4:Plectin:BP180 complex
Location: plasma membrane
BP180 interacts with Plectin following the association of Plectin with Integrin b4 (b4) (Koster et al., 2003). It is not clear whether the binding of BP180 to Plectin and b4 occurs sequentially or at the same time as the interaction between BP180 and Laminin?332.
Where:
  Integrin alpha6:beta4:Plectin:BP180 complex = complex of Integrin alpha 6:beta 4:Plectin complex, COL17A1(1-1497)
Evidence (PubMed): 12482924
Leads to: step 3

(3) BP180 interacts extracellularly with Laminin 332
Laminin-332 [extracellular region] + Integrin alpha6:beta4:Plectin:BP180 complex [plasma membrane] → Integrin alpha 6:beta 4:Plectin:BP180:Laminin-322 complex [plasma membrane]
BP180 interacts with Plectin following the association of Plectin with Integrin b4 (b4) (Koster et al., 2003). It is not clear whether the binding of BP180 to Plectin and b4 occurs sequentially or at the same time as the interaction between BP180 and Laminin?332.
Where:
  Laminin-332 = complex of LAMC2, LAMB3, LAMA3
  Integrin alpha 6:beta 4:Plectin:BP180:Laminin-322 complex = complex of Laminin-332, Integrin alpha 6:beta 4:Plectin complex, COL17A1(1-1497)
Evidence (PubMed): 12482924
Leads to: step 4

(4) BP230 is recruited to the hemidesmosome
Integrin alpha 6:beta 4:Plectin:BP180:Laminin-322 complex + BP230 → BP230:BP180:Plectin:integrin alpha 6 beta 4:Laminin 332
Location: plasma membrane
Following the association of BP180 with the forming hemidesmosome, BP230 is recruited through associations with BP180 and a region on beta 4 integrin that includes the C-terminal 21 amino acids of the connecting segment and the second pair of FNIII repeats (Hopkinson et al.,2000).
Where:
  BP230 = any of DST
  BP230:BP180:Plectin:integrin alpha 6 beta 4:Laminin 332 = complex of Integrin alpha 6:beta 4:Plectin:BP180:Laminin-322 complex, BP230
Evidence (PubMed): 10637308
Leads to: step 5

(5) CD151 interacts with BP180 and the integrin alpha 6 subunit
CD151 [cytosol] + BP230:BP180:Plectin:integrin alpha 6 beta 4:Laminin 332 [plasma membrane] → CD151:BP230:BP180:Plectin:Integrin alpha 6 beta 4: Laminin [plasma membrane]
CD151 interacts with the extracellular domain of the integrin alpha 6 subunit. CD151 is thought to play a role in the formation and stability of hemidesmosomes by providing a framework for the spatial organization of the hemidesmosomal components (Sterk et al., 2000).
Where:
  CD151:BP230:BP180:Plectin:Integrin alpha 6 beta 4: Laminin = complex of BP230:BP180:Plectin:integrin alpha 6 beta 4:Laminin 332, CD151
Evidence (PubMed): 10811835
Leads to: step 6

(6) BP230 interacts with keretin K5/K14
CD151:BP230:BP180:Plectin:Integrin alpha 6 beta 4: Laminin [plasma membrane] + Keratin 5/14 [cytosol] → Type II hemidesmosome [plasma membrane]
BP230 interacts with cytokeratins K5/K14 (Fontao et al., 2003).
Where:
  Type II hemidesmosome = complex of CD151:BP230:BP180:Plectin:Integrin alpha 6 beta 4: Laminin, Keratin 5/14
Evidence (PubMed): 12802069

Members (9): CD151, COL17A1, DST, ITGA6, ITGB4, LAMA3, LAMB3, LAMC2, PLEC

Pathway: Type I hemidesmosome assembly
Reactome R-HSA-446107; GO: hemidesmosome assembly (GO:0031581)

Part of: Cell junction organization

Hemidesmosomes (HDs) are specialized multiprotein junctional complexes that connect the keratin cytoskeleton of epithelial cells to the extracellular matrix and play a critical role in the maintenance of tissue structure and integrity (reviewed in Litjens et al., 2006). HDs mediate adhesion of epithelial cells to the underlying basement membrane in stratified squamous, transitional and pseudostratified epithelia (Jones et al., 1994 ; Borradori and Sonnenberg, 1996). Classical Type I HDs are found in stratified and pseudo-stratified epithelia, such as the skin, and contain a6b4, plectin, tetraspanin CD151 and the bullous pemphigoid (BP) antigens BP180 and BP230 (reviewed in Litjens et al., 2006). While HDs function in promoting stable adhesion, they are highly dynamic structures that are able to disassemble quickly, for example, during cell division, differentiation, or migration (see Margadant et al, 2008).
Evidence (PubMed): 8020577, 18583123, 8939649, 16757171